A lipid-related gene of Mus musculus (LIPID MAPS Proteome Database).

Similarity: Contains fibrinogen C-terminal domain.
GO function: phospholipase inhibitor activity (IEA)
GO process: acylglycerol homeostasis (IEA); cell-matrix adhesion (IEA); cholesterol homeostasis (IEA); cholesterol metabolic process (IEA); fatty acid metabolic process (IEA); glycerol metabolic process (IEA); lipid storage (IEA); negative regulation of lipoprotein lipase activity (IEA); negative regulation of phospholipase activity (IEA); phospholipid catabolic process (IEA); phospholipid homeostasis (IEA); positive regulation of angiogenesis (IEA); positive regulation of cell migration (IEA); positive regulation of lipid catabolic process (IEA); response to hormone (IEA); signal transduction (IEA)
GO component: cell surface (IEA); extracellular region (ISS); extracellular space (IEA)
Domains: Fibrinogen, alpha/beta/gamma chain, C-terminal globular domain; Fibrinogen, alpha/beta/gamma chain, C-terminal globular, subdomain 1; Fibrinogen, alpha/beta/gamma chain, C-terminal globular, subdomain 2

Name of this entry: Angptl3, angiopoietin-like 3 (Mus musculus).